Organism: Homo sapiens

Regulation collected from pathway and interaction resources:
DKK1 (Dickkopf-related protein 1) inhibits [this gene product] [ACSN, CellChatDB-cofactors; PMID 11448771, 17804805, 22807036]
Signalling regulators without a cited paper, each inhibits [this gene product]: CER1, SFRP1, SFRP2, SFRP4, SFRP5, WIF1 [CellChatDB-cofactors, CellPhoneDB, Wang]; DKK2, DKK4, DRAXIN, IGFBP4, NOTUM, SERPINF1, SOST, SOSTDC1 [CellChatDB-cofactors]; FRZB [CellChatDB-cofactors, CellPhoneDB]
Signalling regulators without a cited paper, each activates [this gene product]: GLI1, GLI2, GLI3 [Wang]; PORCN [CellChatDB-cofactors, Wang]; RSPO1, RSPO2, RSPO3, RSPO4 [CellChatDB-cofactors]
hsa-miR-20b-5p targets the mRNA of [this gene product] [miRTarBase; PMID 31867895]
hsa-miR-324-3p targets the mRNA of [this gene product] [miRTarBase; PMID 19478946]

Intercellular roles and location: ecm, ligand, secreted
NetPath pathways: Wnt

Target: WNT9B
Identifier: O14905
Protein name: Protein Wnt-9b